Pathway: glycolysis
Organism: Lachancea kluyveri (strain ATCC 58438 / CBS 3082 / BCRC 21498 / NBRC 1685 / JCM 7257 / NCYC 543 / NRRL Y-12651) (Yeast) (Saccharomyces kluyveri)

Class: Carbohydrate degradation

Sub-pathway: pyruvate from D-glyceraldehyde 3-phosphate
Step 5 of 5: Pyruvate kinase, gene PYK1, UniProt Q875S4, EC 2.7.1.40
  pyruvate + ATP = phosphoenolpyruvate + ADP + H(+) [RHEA:18157]
  Cofactors: Mg(2+), K(+)
